Organism: Homo sapiens
Cofactors: 4 Magnesium
EC: 3.1.3.5
Copies in the complex: 4

Function
May have a critical role in the maintenance of a constant composition of intracellular purine/pyrimidine nucleotides in cooperation with other nucleotidases. Preferentially hydrolyzes inosine 5'-monophosphate (IMP) and other purine nucleotides.

Reactions catalysed
Cytidine monophosphate + Water => Cytidine + Phosphoric acid
Inosinic acid + Water => Inosine + Phosphate
Guanosine monophosphate + Water => Guanosine + Phosphoric acid
2'-Deoxyguanosine 5'-monophosphate + Water <=> Deoxyguanosine + Phosphate
Deoxyadenosine monophosphate + Water <=> Deoxyadenosine + Phosphoric acid
Xanthylic acid + Water => Xanthosine + Phosphate
Nicotinamide riboside + Phosphate => Nicotinamide ribotide + Water
Nicotinic acid mononucleotide + Water => Nicotinate D-ribonucleoside + Phosphate
Cytidine monophosphate => Cytidine + Phosphate
Uridine 5'-monophosphate + Water => Uridine + Phosphate
dCMP + Water => Deoxycytidine + Phosphate
5-Thymidylic acid + Water => Thymidine + Phosphate

Enzyme or complex: Cytosolic purine 5'-nucleotidase (NT5C2, UniProt P49902)